A generalized mechanism for the interactions between immunity and reproduction
Reproduction–Immunity Trade-Offs in Insects. Robin A. Schwenke, et al. Annu Rev Entomol. ;61:239-256. PMC5231921, Figure 1

A generalized mechanism for the interactions between immunity and reproduction. Reproductive pathways are red, metabolic signaling pathways are blue, and immunity pathways are green. A female insect host responds to a pathogen via IMD and Toll pathways and cellular immune activation. Activation of the IMD pathway activates JNK signaling, which inhibits IIS signaling. The end result is the production of AMPs. The receipt of SP during mating alters the typical response to a pathogen. SP stimulates JH synthesis, which negatively regulates the cellular immune response and the production of AMPs. Abbreviations: 20E, 20-hydroxyecdysone; AMPs, antimicrobial peptides; FOXO, forkhead box, subgroup O; IIS, insulin/insulin-like growth factor-like signaling; IMD, immune deficiency; JH, juvenile hormone; JNK, c-Jun N-terminal kinase; SP, Sex Peptide; YP, yolk protein.
